EC 4.2.1.49: urocanate hydratase (BRENDA) (part 2 of 2)
Reaction: 3-(5-oxo-4,5-dihydro-3H-imidazol-4-yl)propanoate = Urocanate + H2O

Cabral, M.P.; Soares, N.C.; Aranda, J.; Parreira, J.R.; Rumbo, C.; Poza, M.; Valle, J.; Calamia, V.; Lasa, I.; Bou, G. Proteomic and functional analyses reveal a unique lifestyle for Acinetobacter baumannii biofilms and a key role for histidine metabolism (2011), J. Proteome Res., 10, 3399-3417.
Organisms: Acinetobacter baumannii, Acinetobacter baumannii ATCC 17978
Function: malfunction (L-His uptake triggers biofilms efficiently in wild-type Acinetobacter baumannii, but no effect is observed in urocanase and OmpA mutants, while a slight increase is observed in a CarO-deficient strain) [Acinetobacter baumannii]; metabolism (urocanase plays a central functional role in metabolism of histidine. The histidine degradation pathway occurs via urocanase and leads to the production of purines and pyrimidines) [Acinetobacter baumannii]
Variants: construction of both a mutant with target locus inactivation of urocanase, DELTAhut, and a complemented strain, DELTAhut-c. The complemented strain show increased biofilm production when compared with the mutant strain [Acinetobacter baumannii]
Names used: Urocanase [Acinetobacter baumannii]

Bender, R.A. Regulation of the histidine utilization (Hut) system in bacteria (2012), Microbiol. Mol. Biol. Rev., 76, 565-584.
Organisms: Pseudomonas syringae
Natural substrates and products: 3-(5-oxo-4,5-dihydro-3H-imidazol-4-yl)propanoate -> urocanate + H2O
Cofactors: NAD+ (each monomer of urocanase contains one molecule of tightly bound NAD+, which is required for its activity)
Expression: up-regulated (urocanase activity is 14fold higher in cells grown at 4°C than at 20°C)
Subunits: homodimer
Names used: HutU; Urocanase

Ramesh Babu, P.; Anirudh, C.; Rajasulochana, P.; Jaya Laxmi, T. Structural elucidation of urocanate hydratase protein isolated from Salmonella typhi (2014), Middle East J. Sci. Res., 20, 1417-1420.
Organisms: Salmonella enterica subsp. enterica serovar Typhi
Protein: hutU (Q8Z897)
Natural substrates and products: 3-(5-oxo-4,5-dihydro-3H-imidazol-4-yl)propanoate -> urocanate + H2O
Subunits: x * 61404, calculated from amino acid sequence
Molecular weight: 61404 Da (x * 61404, calculated from amino acid sequence)
pI: 6.1 (calculated from amino acid sequence)
Names used: HutU; Urocanase

Boreiko, S.; Silva, M.; Iulek, J. Crystallization and X ray diffraction data analyses of the enzyme urocanate hydratase from Trypanosoma cruzi (2016), Rev. Virt. Quim., 8, 678-686 .
Organisms: Trypanosoma cruzi, Trypanosoma cruzi CL Brener
Protein: Q4D9S6 [Trypanosoma cruzi, Trypanosoma cruzi CL Brener]
Function: metabolism (the enzyme is involved in histidine degradation and is essential for the catabolic conversion of urocanate to 4-imidazolone-5-propionate, which finally yields glutamate and further glutamine and tricarboxylic acid cycle intemediates such as 2-oxo-pentanedioate) [Trypanosoma cruzi]
Crystal structure: the enzyme is crystallized in several conditions, with the best crystals obtained with 0.04 M dipotassium hydrogen phosphate, 16.00 % (w/v) polyethylene glycol 8000 and 22.0% (v/v) glycerol. X ray diffraction data are collected to 2.61 A resolution. The crystals belong to the monoclinic space group P21, with unit cell parameters a = 85.12, b = 137.63, c = 117.69 A, beta = 94.69° and are suitable for molecular replacement phasing [Trypanosoma cruzi]
Cloning: the recombinant C-terminally His6-tagged protein is expressed in Escherichia coli [Trypanosoma cruzi]